# Docetaxel (USP)
KEGG drug D02165
Also called: Docetaxel hydrate (JP19); Docetaxel trihydrate; Taxotere (TN)

## Properties
  Formula: C43H53NO14. 3H2O
  Exact mass: 861.3783
  Mol weight: 861.92
  Source: Taxus baccata

## Efficacy
  Antineoplastic, Tubulin depolymerization inhibitor

## Diseases
  Breast cancer
  Non-small cell lung cancer
  Prostate cancer
  Gastric adenocarcinoma
  Head and neck cancer

## Pathways of the targets
  Gap junction (hsa04540)

## Metabolism
  Enzyme: CYP3A4

## Class
  Metabolizing enzyme substrate
  DG01633  CYP3A/CYP3A4 substrate
  DG02913  CYP3A4 substrate

## Classification
  Anatomical Therapeutic Chemical (ATC) classification > L ANTINEOPLASTIC AND IMMUNOMODULATING AGENTS > L01 ANTINEOPLASTIC AGENTS > L01C PLANT ALKALOIDS AND OTHER NATURAL PRODUCTS > L01CD Taxanes > L01CD02 Docetaxel
  USP drug classification > Antineoplastics > Antineoplastics, Other > Antineoplastics, Miscellaneous > Docetaxel
  Therapeutic category of drugs in Japan > 4  Agents affecting cellular function > 42  Antineoplastics > 424  Plant extract preparations > 4240  Plant extract preparations
  Drug groups > Metabolizing enzyme substrate > DG01633  CYP3A/CYP3A4 substrate > DG02913  CYP3A4 substrate > DG00694  Docetaxel
  Target-based classification of drugs > Not elsewhere classified > Cellular process > Cytoskeleton > TUBB
  Drugs listed in the Japanese Pharmacopoeia > Chemicals
  New drug approvals in Europe [br08329.html] > European public assessment reports (EPAR) authorised medicine
  Drug metabolizing enzymes and transporters [br08309.html] > Drug metabolizing enzymes

## Comment
  Taxane derivative
  Therapeutic category: 4240
  ATC code: L01CD02
  Chemical structure group: DG00694
  Product (DG00694): D07866<JP/US> D02165<JP/US>

## Cross-references
  CAS: 148408-66-6
  PubChem: 7849226
  ChEBI: 59809
  LigandBox: D02165
  J-GLOBAL: J1.641.058F
